Regulon: rpiR regulon
Organism: Escherichia coli str. K-12 substr. MG1655
Source: Abasy Atlas
Regulator gene: b4089, DNA-binding transcriptional repressor AlsR

Repressed targets (6):
- rpiR (b4089), AlsR DNA-binding transcriptional repressor: strong evidence
- rpiB (b4090), allose-6-phosphate isomerase / ribose-5-phosphate isomerase B monomer: strong evidence
- alsE (b4085), allulose-6-phosphate 3-epimerase: strong evidence
- alsB (b4088), D-allose ABC transporter - periplasmic binding protein: strong evidence
- alsC (b4086), D-allose ABC transporter - membrane subunit: strong evidence
- alsA (b4087), D-allose ABC transporter - ATP binding subunit: strong evidence
